Pathway: oxidative phosphorylation
Organism: Bradyrhizobium sp. (strain ORS 278)

Class: Energy metabolism

Member: Cbb3-type cytochrome c oxidase subunit FixP, gene fixP (BRADO2441), UniProt A4YQU0
  Cofactors: heme c
  Location: Cell inner membrane; Single-pass membrane protein
  Function: C-type cytochrome. Part of the cbb3-type cytochrome c oxidase complex. FixP subunit is required for transferring electrons from donor cytochrome c via its heme groups to FixO subunit. From there, electrons are shuttled to the catalytic binuclear center of FixN subunit where oxygen reduction takes place. The complex also functions as a proton pump (By similarity).
  Evidence for the pathway: by similarity
